ClgR regulon
Corynebacterium efficiens YS-314, RegPrecise 3

Biological process: Proteolysis
Effector: DNA damage
Regulator family: XRE
Regulator locus tag: CE1855
Regulog: ClgR - Corynebacteriaceae
Regulator type: Transcription factor
Regulation mode: activator
Size: 8 genes in 6 operons
Method: comparative genomics reconstruction; positions are relative to the first gene's start codon

Regulated operons:
Operon clpC
  Site: GTTCGCTACAGGCGTAC at -175 (score 5.5)
  clpC (CE2529): Clp protease
Operon clpP1-clpP2
  Site: AAACGCTGTTAGCGAAC at -107 (score 4.5)
  clpP1 (CE2312): Clp protease (subunit 1)
  clpP2 (CE2311): Clp protease (subunit 2)
Operon ylbL
  Site: CAACGCTGTCAGCGAAC at -30 (score 4.8)
  ylbL (CE0799): Lon-like protease with PDZ domain
Operon cg0297-recR
  Site: GTAAGCCGAGAGCGAAC at -61 (score 4.8)
  cg0297 (CE0210): Conserved hypothetical protein
  recR (CE0211): Recombination protein RecR
Operon cg0892
  Site: GTTCGCTGACAGCGTTG at -54 (score 5.7)
  cg0892 (CE0798): Conserved hypothetical protein
Operon hflX
  Site: GTTCGCTACCAGCGTTG at -64 (score 5.5)
  hflX (CE1833): GTPase
